# centrosomal protein CEP170
KEGG ortholog K16463
Symbol: CEP170

[Functional classification]
  KEGG Orthology (KO) > Brite Hierarchies > Protein families: genetic information processing > Chromosome and associated proteins
  Chromosome and associated proteins > Eukaryotic type > Centrosome formation proteins > Centriole proteins

[Genes in model organisms]
  Homo sapiens (human): CEP170B, CEP170
  Mus musculus (house mouse): Cep170b, Cep170
  Rattus norvegicus (rat): Cep170, Cep170b
  Danio rerio (zebrafish): cep170bb, cep170aa, cep170ab

[References]
  Guarguaglini G et al. The forkhead-associated domain protein Cep170 interacts with Polo-like kinase 1 and serves as a marker for mature centrioles. Mol Biol Cell 16:1095-107 (2005) doi:10.1091/mbc.E04-10-0939
